Signed pathway graph from Reactome. Organism: Homo sapiens.

DPN activates or gives rise to (+) CO2; Propionyl-CoA; NADH; 3-Oxo-2-methylpropanoate; H+
H2O activates or gives rise to (+) CoA; Hydracrylic acid; (S)-3-Hydroxyisobutyryl-CoA
2-Oxoglutarate activates or gives rise to (+) 2-Ketovaline; L-Glutamate
FAD activates or gives rise to (+) FADH2; Methacrylyl-CoA
Isobutyryl-CoA activates or gives rise to (+) FADH2; Methacrylyl-CoA
L-Valine activates or gives rise to (+) 2-Ketovaline; L-Glutamate
3-hydroxyisobutyrate dehydrogenase, homodimer activates or gives rise to (+) H+
HIBCH activates or gives rise to (+) Hydracrylic acid
branched-chain amino acid aminotransferase, cytosolic, holoenzyme activates or gives rise to (+) L-Glutamate
branched-chain amino acid aminotransferase, mitochondrial, holoenzyme activates or gives rise to (+) 2-Ketovaline
isobutyryl-CoA dehydrogenase, holoenzyme activates or gives rise to (+) Methacrylyl-CoA
Methacrylyl-CoA activates or gives rise to (+) (S)-3-Hydroxyisobutyryl-CoA
(S)-3-Hydroxyisobutyryl-CoA activates or gives rise to (+) CoA; Hydracrylic acid
Hydracrylic acid activates or gives rise to (+) NADH; 3-Oxo-2-methylpropanoate; H+
3-Oxo-2-methylpropanoate activates or gives rise to (+) NADH; H+; CO2; Propionyl-CoA
CoA activates or gives rise to (+) NADH; H+; CO2; Propionyl-CoA
methylmalonate semialdehyde dehydrogenase, homotetramer activates or gives rise to (+) Propionyl-CoA

Genes (1): HIBCH

Pathway: Valine catabolism